A KEGG ortholog group

Reactions catalysed:
* 6-Aminohexanoate cyclic oligomer + H2O <=> [N-(6-Aminohexanoyl)]n (R10978)
* [N-(6-Aminohexanoyl)]n <=> N-(6-Aminohexanoyl)-6-aminohexanoate (R10979)

Pathways:
* Caprolactam degradation (map00930)
* Microbial metabolism in diverse environments (map01120)

Functional classification:
* Enzymes > 3. Hydrolases > 3.5  Acting on carbon-nitrogen bonds, other than peptide bonds > 3.5.1  In linear amides > 3.5.1.117  this ortholog

Name of this ortholog: 6-aminohexanoate-oligomer endohydrolase
KEGG ortholog K19963
Symbol: nylC
EC: 3.5.1.117

References:
* Negoro S. Biodegradation of nylon oligomers. Appl Microbiol Biotechnol 54:461-6 (2000) doi:10.1007/s002530000434
* Negoro S et al. A new nylon oligomer degradation gene (nylC) on plasmid pOAD2 from a Flavobacterium sp. J Bacteriol 174:7948-53 (1992) PMID:1459943
